# Aromatic amino acid biosynthesis

Organism: Bacteria and Archaea
Source: COG database 2024

Orthologous groups:
- PheA2: Prephenate dehydratase (decarboxylase) (COG0077; category amino acid transport and metabolism; PMID 19776011, 20863139; PDB 1PHZ)
- AroC: Chorismate synthase (COG0082; category amino acid transport and metabolism; PDB 1Q1L)
- AroA: 5-enolpyruvylshikimate-3-phosphate synthase (COG0128; category amino acid transport and metabolism; PDB 4N3P)
- TrpB: Tryptophan synthase beta chain (COG0133; category amino acid transport and metabolism; PDB 2DH5)
- TrpC: Indole-3-glycerol phosphate synthase (COG0134; category amino acid transport and metabolism; PDB 6BMA)
- TrpF: Phosphoribosylanthranilate isomerase (COG0135; category amino acid transport and metabolism; PDB 1DL3)
- TrpE: Anthranilate/para-aminobenzoate synthases component I (COG0147; category amino acid transport and metabolism, coenzyme transport and metabolism; PDB 1I1Q)
- TrpA: Tryptophan synthase alpha chain (COG0159; category amino acid transport and metabolism; PDB 6HUL)
- AroE: Shikimate 5-dehydrogenase (COG0169; category amino acid transport and metabolism; PDB 1NPD)
- TyrA: Prephenate dehydrogenase (COG0287; category amino acid transport and metabolism; PDB 2F1K)
- AroB: 3-dehydroquinate synthetase (COG0337; category amino acid transport and metabolism; PDB 3ZOK)
- PabA: Anthranilate/para-aminobenzoate synthase component II (glutamine amidotransferase) (COG0512; category amino acid transport and metabolism, coenzyme transport and metabolism; PDB 1I1Q)
- TrpD: Anthranilate phosphoribosyltransferase, glycosyltransferase domain (COG0547; category amino acid transport and metabolism; PDB 1KGZ)
- AroK: Shikimate kinase (COG0703; category amino acid transport and metabolism; PDB 1E6C)
- AroD: 3-dehydroquinate dehydratase, type I (COG0710; category amino acid transport and metabolism; PDB 1GQN)
- AroG1: 3-deoxy-D-arabino-heptulosonate 7-phosphate (DAHP) synthase (COG0722; category amino acid transport and metabolism; PDB 6U8J)
- AroQ: 3-dehydroquinate dehydratase, type II (COG0757; category amino acid transport and metabolism; PDB 1D0I)
- Predicted alternative tryptophan synthase beta-subunit (paralog of TrpB) (COG1350; category amino acid transport and metabolism; PDB 6HUL)
- PheA: Chorismate mutase (COG1605; category amino acid transport and metabolism; PDB 1ECM)
- AroK2: Archaeal shikimate kinase (COG1685; category amino acid transport and metabolism)
- AroGA: 3-deoxy-D-arabino-heptulosonate 7-phosphate (DAHP) synthase (COG2876; category amino acid transport and metabolism; PDB 5J6F)
- AroG2: 3-deoxy-D-arabino-heptulosonate 7-phosphate (DAHP) synthase, class II (COG3200; category amino acid transport and metabolism; PDB 6BMC)
- AroH: Chorismate mutase AroH (COG4401; category amino acid transport and metabolism; PDB 1COM)
